Regulon: CNAG_00156 regulon (part 2 of 2)
Species: Cryptococcus neoformans H99
Database: YEASTRACT+
Systematic name: CNAG_00156
Product: hypothetical protein
Targets: 3115 genes: 0 with DNA binding evidence, 3115 with expression evidence, 0 with both
Sign: positive means that the factor raises the gene's expression

CNAG_02978, CNAG_02975, CNAG_02969, CNAG_02966, CNAG_02964, CNAG_02956, CNAG_07512, CNAG_02941, CNAG_02937, CNAG_02936, CNAG_02934, CNAG_02933, CNAG_02932, CNAG_02929, CNAG_02927, CNAG_02921, CNAG_02915, CNAG_02904, CNAG_02900, CNAG_02897, CNAG_02895, CNAG_02888, CNAG_07514, CNAG_02884, CNAG_02883,
CNAG_02874, CNAG_02862, CNAG_02855, CNAG_02851, CNAG_02843, CNAG_02839, CNAG_02834, CNAG_02828, CNAG_02820, CNAG_02819, CNAG_02818, CNAG_02811, CNAG_02809, CNAG_02789, CNAG_02788, CNAG_02774, CNAG_02764, CNAG_02761, CNAG_02744, CNAG_02741, CNAG_02735, CNAG_02728, CNAG_02717, CNAG_02716, CNAG_02711,
CNAG_02708, CNAG_02702, CNAG_02701, CNAG_02700, CNAG_02699, CNAG_02696, CNAG_02694, CNAG_02693, CNAG_07527, CNAG_02685, CNAG_02684, CNAG_02681, CNAG_02680, CNAG_02667, CNAG_02666, CNAG_02665, CNAG_02663, CNAG_02662, CNAG_02661, CNAG_07531, CNAG_07538, CNAG_07541, CNAG_07542, CNAG_07544, CNAG_07545,
CNAG_07550, CNAG_07555, CNAG_07559, CNAG_07564, CNAG_07566, CNAG_07970, CNAG_07573, CNAG_02606, CNAG_02605, CNAG_02602, CNAG_02601, CNAG_02596, CNAG_02595, CNAG_02594, CNAG_02593, CNAG_02587, CNAG_02586, CNAG_02585, CNAG_02584, CNAG_02576, CNAG_02568, CNAG_02562, CNAG_07971, CNAG_07972, CNAG_06879,
CNAG_06884, CNAG_07580, CNAG_06897, CNAG_06898, CNAG_06899, CNAG_06901, CNAG_06902, CNAG_06904, CNAG_06908, CNAG_06910, CNAG_06912, CNAG_06917, CNAG_06920, CNAG_06923, CNAG_06926, CNAG_06934, CNAG_07793, CNAG_04933, CNAG_04938, CNAG_04939, CNAG_07794, CNAG_04943, CNAG_04944, CNAG_04945, CNAG_04946,
CNAG_04947, CNAG_04950, CNAG_04963, CNAG_07799, CNAG_04974, CNAG_04987, CNAG_04992, CNAG_07802, CNAG_05000, CNAG_05005, CNAG_05008, CNAG_05009, CNAG_05015, CNAG_05024, CNAG_05025, CNAG_05030, CNAG_05031, CNAG_05032, CNAG_05036, CNAG_05066, CNAG_05067, CNAG_05068, CNAG_05072, CNAG_05074, CNAG_05076,
CNAG_05077, CNAG_05080, CNAG_07809, CNAG_05089, CNAG_05095, CNAG_05109, CNAG_05113, CNAG_05115, CNAG_05119, CNAG_07812, CNAG_05136, CNAG_05137, CNAG_05138, CNAG_05139, CNAG_05142, CNAG_05152, CNAG_05155, CNAG_05158, CNAG_05159, CNAG_05161, CNAG_05172, CNAG_07818, CNAG_05180, CNAG_05181, CNAG_05187,
CNAG_05191, CNAG_05193, CNAG_05195, CNAG_05215, CNAG_05218, CNAG_05229, CNAG_05233, CNAG_05235, CNAG_05250, CNAG_05251, CNAG_05252, CNAG_05253, CNAG_05254, CNAG_05256, CNAG_05258, CNAG_05260, CNAG_05264, CNAG_07825, CNAG_05277, CNAG_05278, CNAG_05282, CNAG_05285, CNAG_05294, CNAG_05299, CNAG_05302,
CNAG_05303, CNAG_05304, CNAG_05319, CNAG_05320, CNAG_05324, CNAG_05326, CNAG_06867, CNAG_06863, CNAG_06862, CNAG_07978, CNAG_07401, CNAG_06845, CNAG_06839, CNAG_06838, CNAG_06836, CNAG_06835, CNAG_06834, CNAG_06827, CNAG_06824, CNAG_06819, CNAG_06812, CNAG_06804, CNAG_07406, CNAG_07407, CNAG_06971,
CNAG_07408, CNAG_07409, CNAG_01448, CNAG_01445, CNAG_01424, CNAG_01421, CNAG_01420, CNAG_01419, CNAG_01418, CNAG_01414, CNAG_01412, CNAG_01406, CNAG_01403, CNAG_01402, CNAG_01384, CNAG_01378, CNAG_01375, CNAG_01367, CNAG_01360, CNAG_01358, CNAG_01357, CNAG_01356, CNAG_01352, CNAG_01347, CNAG_01344,
CNAG_01340, CNAG_01339, CNAG_01338, CNAG_01331, CNAG_01322, CNAG_01314, CNAG_01313, CNAG_07427, CNAG_01298, CNAG_01282, CNAG_01278, CNAG_01274, CNAG_01272, CNAG_01266, CNAG_01265, CNAG_01261, CNAG_01258, CNAG_01255, CNAG_01252, CNAG_01251, CNAG_07981, CNAG_01234, CNAG_01233, CNAG_01232, CNAG_01230,
CNAG_07432, CNAG_01216, CNAG_01215, CNAG_01211, CNAG_01208, CNAG_01207, CNAG_01190, CNAG_01186, CNAG_01185, CNAG_01183, CNAG_01177, CNAG_01174, CNAG_01169, CNAG_01167, CNAG_01164, CNAG_01163, CNAG_01159, CNAG_01142, CNAG_01135, CNAG_01131, CNAG_01129, CNAG_01121, CNAG_01116, CNAG_01114, CNAG_01109,
CNAG_01108, CNAG_01106, CNAG_01100, CNAG_01095, CNAG_01087, CNAG_01081, CNAG_01078, CNAG_01076, CNAG_07442, CNAG_07443, CNAG_01062, CNAG_01061, CNAG_01052, CNAG_01048, CNAG_01040, CNAG_01039, CNAG_01037, CNAG_01035, CNAG_01027, CNAG_01016, CNAG_01014, CNAG_01001, CNAG_00998, CNAG_00996, CNAG_00979,
CNAG_00977, CNAG_00970, CNAG_07447, CNAG_00941, CNAG_00939, CNAG_00938, CNAG_00928, CNAG_00926, CNAG_00925, CNAG_00915, CNAG_00914, CNAG_07449, CNAG_00905, CNAG_00897, CNAG_00896, CNAG_00889, CNAG_00879, CNAG_00876, CNAG_00875, CNAG_00863, CNAG_00860, CNAG_02556, CNAG_02555, CNAG_02554, CNAG_02552,
CNAG_02550, CNAG_02549, CNAG_02530, CNAG_02528, CNAG_02526, CNAG_02525, CNAG_02524, CNAG_02523, CNAG_02519, CNAG_02515, CNAG_02514, CNAG_07622, CNAG_02510, CNAG_02501, CNAG_02500, CNAG_02499, CNAG_02493, CNAG_02492, CNAG_02489, CNAG_02488, CNAG_02487, CNAG_02473, CNAG_02470, CNAG_02458, CNAG_02449,
CNAG_02441, CNAG_02440, CNAG_02439, CNAG_02436, CNAG_02430, CNAG_02428, CNAG_02420, CNAG_02415, CNAG_02414, CNAG_02409, CNAG_02404, CNAG_02402, CNAG_02401, CNAG_02398, CNAG_02392, CNAG_02367, CNAG_02366, CNAG_02357, CNAG_07634, CNAG_02343, CNAG_02342, CNAG_02337, CNAG_02334, CNAG_07988, CNAG_02326,
CNAG_02318, CNAG_02313, CNAG_02312, CNAG_02298, CNAG_02297, CNAG_02288, CNAG_02281, CNAG_07638, CNAG_07639, CNAG_07640, CNAG_07641, CNAG_02265, CNAG_02261, CNAG_02260, CNAG_02259, CNAG_02255, CNAG_02254, CNAG_02226, CNAG_02225, CNAG_02224, CNAG_02223, CNAG_02219, CNAG_02217, CNAG_02216, CNAG_02214,
CNAG_02213, CNAG_02211, CNAG_02201, CNAG_02195, CNAG_02190, CNAG_02189, CNAG_02188, CNAG_02183, CNAG_02179, CNAG_02176, CNAG_02175, CNAG_02170, CNAG_02169, CNAG_02165, CNAG_02164, CNAG_07647, CNAG_02156, CNAG_02137, CNAG_02132, CNAG_02130, CNAG_02125, CNAG_02124, CNAG_02116, CNAG_02114, CNAG_02109,
CNAG_02107, CNAG_02103, CNAG_02097, CNAG_02094, CNAG_02089, CNAG_02081, CNAG_02078, CNAG_02072, CNAG_02071, CNAG_02070, CNAG_02069, CNAG_02063, CNAG_02058, CNAG_02057, CNAG_02050, CNAG_02049, CNAG_02048, CNAG_02046, CNAG_02045, CNAG_02044, CNAG_07649, CNAG_02030, CNAG_02029, CNAG_02027, CNAG_02026,
CNAG_06532, CNAG_06533, CNAG_06536, CNAG_06541, CNAG_06542, CNAG_06551, CNAG_06554, CNAG_06555, CNAG_06557, CNAG_06559, CNAG_06560, CNAG_06561, CNAG_07659, CNAG_06577, CNAG_06578, CNAG_06589, CNAG_06592, CNAG_06594, CNAG_06600, CNAG_06606, CNAG_06612, CNAG_06613, CNAG_06616, CNAG_06623, CNAG_06625,
CNAG_06638, CNAG_06639, CNAG_06642, CNAG_06651, CNAG_06655, CNAG_06657, CNAG_06658, CNAG_06666, CNAG_06671, CNAG_06673, CNAG_06675, CNAG_07665, CNAG_06683, CNAG_06689, CNAG_06691, CNAG_06693, CNAG_06698, CNAG_06699, CNAG_05671, CNAG_05676, CNAG_05678, CNAG_05685, CNAG_05690, CNAG_05695, CNAG_05707,
CNAG_07669, CNAG_05714, CNAG_05715, CNAG_05721, CNAG_05724, CNAG_05731, CNAG_05732, CNAG_05733, CNAG_05734, CNAG_05753, CNAG_05760, CNAG_05765, CNAG_07991, CNAG_05771, CNAG_05778, CNAG_05784, CNAG_05788, CNAG_05791, CNAG_05792, CNAG_05799, CNAG_05803, CNAG_05807, CNAG_05812, CNAG_05815, CNAG_05818,
CNAG_05828, CNAG_05829, CNAG_05834, CNAG_05838, CNAG_05843, CNAG_05860, CNAG_05861, CNAG_05862, CNAG_05864, CNAG_05866, CNAG_05867, CNAG_05868, CNAG_05871, CNAG_05872, CNAG_05873, CNAG_05878, CNAG_05882, CNAG_05884, CNAG_05888, CNAG_05889, CNAG_05915, CNAG_05916, CNAG_05921, CNAG_05924, CNAG_05925,
CNAG_05933, CNAG_05937, CNAG_05938, CNAG_07687, CNAG_07688, CNAG_07690, CNAG_07691, CNAG_07692, CNAG_07188, CNAG_05965, CNAG_05969, CNAG_05970, CNAG_07705, CNAG_07706, CNAG_07708, CNAG_03107, CNAG_03110, CNAG_03114, CNAG_03117, CNAG_03119, CNAG_03120, CNAG_03121, CNAG_07712, CNAG_03132, CNAG_03133,
CNAG_03134, CNAG_03135, CNAG_03136, CNAG_03138, CNAG_03139, CNAG_03142, CNAG_03143, CNAG_03146, CNAG_03152, CNAG_03153, CNAG_03154, CNAG_03160, CNAG_03161, CNAG_03162, CNAG_03172, CNAG_03173, CNAG_03176, CNAG_03177, CNAG_03179, CNAG_03181, CNAG_03193, CNAG_03194, CNAG_03195, CNAG_07716, CNAG_03204,
CNAG_07718, CNAG_03216, CNAG_03217, CNAG_03222, CNAG_03223, CNAG_03224, CNAG_03227, CNAG_03228, CNAG_03230, CNAG_03232, CNAG_03233, CNAG_03234, CNAG_03235, CNAG_03236, CNAG_03237, CNAG_03240, CNAG_03241, CNAG_03242, CNAG_03243, CNAG_03247, CNAG_03262, CNAG_03266, CNAG_03273, CNAG_03286, CNAG_03287,
CNAG_03288, CNAG_03292, CNAG_03299, CNAG_03306, CNAG_03307, CNAG_03314, CNAG_03315, CNAG_03316, CNAG_03320, CNAG_03336, CNAG_03344, CNAG_03345, CNAG_07723, CNAG_03346, CNAG_03354, CNAG_03366, CNAG_03370, CNAG_07725, CNAG_03372, CNAG_03377, CNAG_03381, CNAG_03385, CNAG_03401, CNAG_03412, CNAG_03413,
CNAG_03420, CNAG_03421, CNAG_03422, CNAG_03423, CNAG_03425, CNAG_03432, CNAG_03436, CNAG_03437, CNAG_03445, CNAG_03454, CNAG_03455, CNAG_03463, CNAG_03464, CNAG_07734, CNAG_03465, CNAG_03466, CNAG_03475, CNAG_03478, CNAG_03479, CNAG_03485, CNAG_03486, CNAG_03487, CNAG_03490, CNAG_03491, CNAG_03492,
CNAG_03498, CNAG_03504, CNAG_07741, CNAG_03518, CNAG_03519, CNAG_03520, CNAG_03534, CNAG_07744, CNAG_03543, CNAG_03546, CNAG_03547, CNAG_03562, CNAG_07747, CNAG_03575, CNAG_03583, CNAG_03588, CNAG_03591, CNAG_07751, CNAG_06942, CNAG_06943, CNAG_04103, CNAG_04104, CNAG_07755, CNAG_04117, CNAG_04118,
CNAG_04120, CNAG_04121, CNAG_04131, CNAG_04133, CNAG_07757, CNAG_04139, CNAG_04142, CNAG_04147, CNAG_04150, CNAG_04158, CNAG_04164, CNAG_04166, CNAG_04167, CNAG_04171, CNAG_04178, CNAG_04185, CNAG_04187, CNAG_04193, CNAG_04196, CNAG_04197, CNAG_04198, CNAG_04199, CNAG_04200, CNAG_04201, CNAG_04202,
CNAG_04210, CNAG_04217, CNAG_04226, CNAG_04233, CNAG_04237, CNAG_04244, CNAG_04256, CNAG_04262, CNAG_04268, CNAG_04269, CNAG_04271, CNAG_04272, CNAG_04280, CNAG_04281, CNAG_04282, CNAG_04293, CNAG_04295, CNAG_04299, CNAG_04305, CNAG_04309, CNAG_04313, CNAG_04320, CNAG_04321, CNAG_04327, CNAG_04330,
CNAG_04345, CNAG_04350, CNAG_04353, CNAG_04354, CNAG_04359, CNAG_04364, CNAG_04377, CNAG_04379, CNAG_04380, CNAG_04389, CNAG_04392, CNAG_04393, CNAG_04396, CNAG_04398, CNAG_04406, CNAG_07769, CNAG_04433, CNAG_07770, CNAG_04436, CNAG_04439, CNAG_04444, CNAG_04453, CNAG_04454, CNAG_04459, CNAG_04463,
CNAG_04466, CNAG_04471, CNAG_04472, CNAG_04474, CNAG_04478, CNAG_07773, CNAG_04485, CNAG_04486, CNAG_04499, CNAG_04501, CNAG_04505, CNAG_04506, CNAG_04507, CNAG_04514, CNAG_04520, CNAG_04524, CNAG_04525, CNAG_04526, CNAG_04540, CNAG_07780, CNAG_06998, CNAG_04913, CNAG_04904, CNAG_04903, CNAG_04902,
CNAG_04894, CNAG_04893, CNAG_04892, CNAG_04891, CNAG_04890, CNAG_04887, CNAG_07844, CNAG_04882, CNAG_04880, CNAG_04877, CNAG_04874, CNAG_04871, CNAG_04869, CNAG_04868, CNAG_04867, CNAG_04866, CNAG_04864, CNAG_04860, CNAG_04853, CNAG_04851, CNAG_04846, CNAG_04838, CNAG_04837, CNAG_04815, CNAG_04804,
CNAG_04803, CNAG_04794, CNAG_04792, CNAG_04783, CNAG_04782, CNAG_07848, CNAG_04763, CNAG_04760, CNAG_04757, CNAG_04756, CNAG_04755, CNAG_04752, CNAG_04751, CNAG_07853, CNAG_07854, CNAG_04748, CNAG_04747, CNAG_04743, CNAG_04741, CNAG_04738, CNAG_04737, CNAG_04736, CNAG_04735, CNAG_04724, CNAG_04720,
CNAG_04719, CNAG_04718, CNAG_04717, CNAG_04715, CNAG_04713, CNAG_07855, CNAG_04703, CNAG_04695, CNAG_04681, CNAG_04680, CNAG_04675, CNAG_04674, CNAG_04658, CNAG_04651, CNAG_04642, CNAG_04640, CNAG_04639, CNAG_04636, CNAG_04634, CNAG_04630, CNAG_04626, CNAG_04625, CNAG_04623, CNAG_04611, CNAG_04610,
CNAG_04608, CNAG_04606, CNAG_04600, CNAG_04598, CNAG_04594, CNAG_04582, CNAG_07862, CNAG_07865, CNAG_04565, CNAG_04561, CNAG_07867, CNAG_04556, CNAG_07868, CNAG_08002, CNAG_01466, CNAG_01469, CNAG_01472, CNAG_01475, CNAG_01476, CNAG_01490, CNAG_01492, CNAG_01494, CNAG_01495, CNAG_01499, CNAG_01500,
CNAG_07588, CNAG_01506, CNAG_01508, CNAG_01510, CNAG_01519, CNAG_01524, CNAG_01525, CNAG_01526, CNAG_01539, CNAG_01545, CNAG_01551, CNAG_01552, CNAG_01561, CNAG_01562, CNAG_01563, CNAG_01585, CNAG_01588, CNAG_01594, CNAG_01601, CNAG_01602, CNAG_01603, CNAG_01612, CNAG_01613, CNAG_01616, CNAG_01640,
CNAG_01643, CNAG_01647, CNAG_07595, CNAG_01667, CNAG_01668, CNAG_01669, CNAG_01670, CNAG_01671, CNAG_01672, CNAG_01675, CNAG_01678, CNAG_01691, CNAG_01694, CNAG_01698, CNAG_01702, CNAG_01704, CNAG_01707, CNAG_01713, CNAG_01714, CNAG_01718, CNAG_01723, CNAG_01735, CNAG_01738, CNAG_01739, CNAG_07600,
CNAG_01750, CNAG_01758, CNAG_01763, CNAG_01764, CNAG_07604, CNAG_01768, CNAG_01770, CNAG_01771, CNAG_01773, CNAG_01779, CNAG_01781, CNAG_01790, CNAG_01795, CNAG_01796, CNAG_01806, CNAG_01808, CNAG_01809, CNAG_01821, CNAG_01835, CNAG_01837, CNAG_01841, CNAG_01845, CNAG_01848, CNAG_01850, CNAG_01854,
CNAG_01855, CNAG_01863, CNAG_01900, CNAG_01901, CNAG_01905, CNAG_01912, CNAG_01913, CNAG_01918, CNAG_01920, CNAG_01923, CNAG_01925, CNAG_01926, CNAG_01930, CNAG_01938, CNAG_01939, CNAG_01942, CNAG_01952, CNAG_01953, CNAG_01954, CNAG_01955, CNAG_01960, CNAG_01964, CNAG_01965, CNAG_01970, CNAG_01972,
CNAG_01973, CNAG_01982, CNAG_01985, CNAG_01994, CNAG_08012, CNAG_02001, CNAG_08013, CNAG_02004, CNAG_02006, CNAG_02008, CNAG_02009, CNAG_05990, CNAG_05991, CNAG_05993, CNAG_05994, CNAG_06000, CNAG_06009, CNAG_06010, CNAG_06016, CNAG_06017, CNAG_06019, CNAG_06021, CNAG_06027, CNAG_06030, CNAG_06031,
CNAG_06034, CNAG_06049, CNAG_06055, CNAG_07898, CNAG_06059, CNAG_06060, CNAG_06066, CNAG_06067, CNAG_06073, CNAG_06080, CNAG_06081, CNAG_06085, CNAG_06097, CNAG_06109, CNAG_07903, CNAG_06114, CNAG_06119, CNAG_06121, CNAG_06124, CNAG_06134, CNAG_06136, CNAG_06148, CNAG_06149, CNAG_06150, CNAG_06153,
CNAG_06157, CNAG_06158, CNAG_06161, CNAG_06165, CNAG_06166, CNAG_06167, CNAG_06178, CNAG_06186, CNAG_07911, CNAG_06188, CNAG_06193, CNAG_06197, CNAG_06201, CNAG_06237, CNAG_06239, CNAG_06240, CNAG_06241, CNAG_06242, CNAG_06244, CNAG_06249, CNAG_06985, CNAG_06265, CNAG_07925, CNAG_06276, CNAG_06287,
CNAG_06290, CNAG_06291, CNAG_06292, CNAG_06293, CNAG_06294, CNAG_06299, CNAG_06301, CNAG_06309, CNAG_06310, CNAG_06311, CNAG_06323, CNAG_06327, CNAG_06332, CNAG_06334, CNAG_06336, CNAG_06337, CNAG_06338, CNAG_06347, CNAG_06361, CNAG_06362, CNAG_06365, CNAG_06369, CNAG_06372, CNAG_06373, CNAG_06374,
CNAG_06382, CNAG_06384, CNAG_06390, CNAG_07936, CNAG_06400, CNAG_06415, CNAG_06416, CNAG_06424, CNAG_07938, CNAG_06431, CNAG_06433, CNAG_07939, CNAG_06439, CNAG_06443, CNAG_06444, CNAG_06445, CNAG_06448, CNAG_06452, CNAG_06455, CNAG_06459, CNAG_06460, CNAG_06473, CNAG_06475, CNAG_06483, CNAG_06485,
CNAG_07943, CNAG_06489, CNAG_06490, CNAG_06493, CNAG_06494, CNAG_06499, CNAG_06500, CNAG_06501, CNAG_06502, CNAG_06503, CNAG_06507, CNAG_06508, CNAG_06512, CNAG_07944, CNAG_05343, CNAG_05345, CNAG_05346, CNAG_05351, CNAG_05352, CNAG_05355, CNAG_08022, CNAG_07873, CNAG_05369, CNAG_05375, CNAG_05376,
CNAG_05377, CNAG_05378, CNAG_05379, CNAG_05381, CNAG_07874, CNAG_05386, CNAG_05387, CNAG_05389, CNAG_05395, CNAG_05400, CNAG_05404, CNAG_05407, CNAG_05408, CNAG_05410, CNAG_05411, CNAG_05412, CNAG_08023, CNAG_05421, CNAG_05426, CNAG_05430, CNAG_05431, CNAG_05441, CNAG_05446, CNAG_05448, CNAG_07876,
CNAG_05449, CNAG_07877, CNAG_05458, CNAG_05469, CNAG_05511, CNAG_05520, CNAG_05521, CNAG_05527, CNAG_05528, CNAG_05535, CNAG_05543, CNAG_05547, CNAG_05550, CNAG_05571, CNAG_05574, CNAG_05581, CNAG_05587, CNAG_05588, CNAG_05592, CNAG_05595, CNAG_05599, CNAG_05600, CNAG_05601, CNAG_05602, CNAG_05613,
CNAG_05615, CNAG_05622, CNAG_05632, CNAG_05640, CNAG_05645, CNAG_05649, CNAG_05652, CNAG_05653, CNAG_05654, CNAG_05663, CNAG_05668, CNAG_07892

RNA-seq analysis - WT vs TF Deletion (indirect evidence; PMID 41597641). Strain H99. Condition: Cells grown at 37°C (host temperature). YPD liquid medium; cells harvested in the exponential phase. Genes negatively regulated (134):
CNAG_00007, CNAG_00029, CNAG_00031, CNAG_00069, CNAG_07311, CNAG_00127, CNAG_00183, CNAG_00185, CNAG_00295, CNAG_00349, CNAG_00373, CNAG_00413, CNAG_00442, CNAG_00443, CNAG_00487, CNAG_00488, CNAG_07369, CNAG_00627, CNAG_00681, CNAG_00727, CNAG_07388, CNAG_06777, CNAG_06729, CNAG_03599, CNAG_03675,
CNAG_03676, CNAG_03772, CNAG_03910, CNAG_03912, CNAG_04042, CNAG_04097, CNAG_04098, CNAG_03078, CNAG_03060, CNAG_03050, CNAG_03048, CNAG_02999, CNAG_02969, CNAG_02958, CNAG_02917, CNAG_02892, CNAG_07533, CNAG_07553, CNAG_07554, CNAG_07563, CNAG_02588, CNAG_06916, CNAG_06923, CNAG_06924, CNAG_06936,
CNAG_05057, CNAG_05130, CNAG_05229, CNAG_05303, CNAG_05331, CNAG_06876, CNAG_07434, CNAG_01088, CNAG_01070, CNAG_00906, CNAG_00904, CNAG_00869, CNAG_00868, CNAG_02527, CNAG_02509, CNAG_02491, CNAG_02386, CNAG_02361, CNAG_02345, CNAG_02327, CNAG_02060, CNAG_02041, CNAG_06566, CNAG_06628, CNAG_06640,
CNAG_06665, CNAG_05739, CNAG_05784, CNAG_05785, CNAG_05809, CNAG_05847, CNAG_05972, CNAG_03333, CNAG_03357, CNAG_03383, CNAG_03420, CNAG_03426, CNAG_03438, CNAG_03452, CNAG_03474, CNAG_03477, CNAG_03552, CNAG_04141, CNAG_04269, CNAG_04307, CNAG_04385, CNAG_07771, CNAG_04516, CNAG_04517, CNAG_07779,
CNAG_07782, CNAG_07845, CNAG_04753, CNAG_04692, CNAG_07856, CNAG_04677, CNAG_04622, CNAG_01498, CNAG_01574, CNAG_07594, CNAG_01681, CNAG_01683, CNAG_01772, CNAG_01873, CNAG_01879, CNAG_01883, CNAG_01925, CNAG_01955, CNAG_06000, CNAG_06063, CNAG_06156, CNAG_06206, CNAG_06241, CNAG_06242, CNAG_07918,
CNAG_06290, CNAG_06373, CNAG_05333, CNAG_05402, CNAG_05459, CNAG_05479, CNAG_05590, CNAG_05655, CNAG_05662

RNA-seq analysis - WT vs TF Deletion (indirect evidence; PMID 41597641). Strain H99. Condition: Cells grown at 37°C (host temperature). YPD liquid medium; cells harvested in the exponential phase. Genes positively regulated (376):
CNAG_00025, CNAG_00074, CNAG_00115, CNAG_00131, CNAG_00156, CNAG_07029, CNAG_07027, CNAG_00246, CNAG_00261, CNAG_00269, CNAG_00274, CNAG_00300, CNAG_00301, CNAG_00342, CNAG_00354, CNAG_00407, CNAG_00436, CNAG_00472, CNAG_00485, CNAG_00546, CNAG_00583, CNAG_00586, CNAG_00587, CNAG_00588, CNAG_00596,
CNAG_00647, CNAG_00652, CNAG_00663, CNAG_00668, CNAG_00669, CNAG_00691, CNAG_00692, CNAG_00717, CNAG_00769, CNAG_00776, CNAG_00777, CNAG_00803, CNAG_00807, CNAG_00858, CNAG_06792, CNAG_06784, CNAG_06780, CNAG_06772, CNAG_06749, CNAG_06748, CNAG_06703, CNAG_03650, CNAG_03670, CNAG_03680, CNAG_03697,
CNAG_03751, CNAG_03782, CNAG_03783, CNAG_03784, CNAG_03795, CNAG_03796, CNAG_03805, CNAG_03807, CNAG_03857, CNAG_03893, CNAG_03896, CNAG_03978, CNAG_03981, CNAG_03998, CNAG_04015, CNAG_04016, CNAG_04094, CNAG_07498, CNAG_06973, CNAG_07499, CNAG_03047, CNAG_03019, CNAG_03008, CNAG_03007, CNAG_02966,
CNAG_02915, CNAG_02900, CNAG_02883, CNAG_02865, CNAG_02864, CNAG_02862, CNAG_07516, CNAG_02774, CNAG_02744, CNAG_02694, CNAG_02685, CNAG_02684, CNAG_02681, CNAG_02661, CNAG_07531, CNAG_07538, CNAG_07545, CNAG_07549, CNAG_02605, CNAG_02602, CNAG_02596, CNAG_02591, CNAG_02585, CNAG_07580, CNAG_06901,
CNAG_07793, CNAG_04939, CNAG_04943, CNAG_04950, CNAG_07802, CNAG_05032, CNAG_05036, CNAG_05037, CNAG_05072, CNAG_05074, CNAG_05076, CNAG_05080, CNAG_05089, CNAG_07812, CNAG_05138, CNAG_05140, CNAG_05156, CNAG_05158, CNAG_05159, CNAG_05160, CNAG_05187, CNAG_05193, CNAG_05252, CNAG_05253, CNAG_05256,
CNAG_05258, CNAG_07824, CNAG_05277, CNAG_05278, CNAG_05325, CNAG_07832, CNAG_05326, CNAG_06863, CNAG_06835, CNAG_06834, CNAG_06824, CNAG_07406, CNAG_07407, CNAG_01420, CNAG_01388, CNAG_01375, CNAG_01360, CNAG_01344, CNAG_01278, CNAG_01272, CNAG_01261, CNAG_01255, CNAG_01252, CNAG_07981, CNAG_01232,
CNAG_01230, CNAG_01216, CNAG_01214, CNAG_01208, CNAG_01207, CNAG_01177, CNAG_01174, CNAG_01164, CNAG_01131, CNAG_01121, CNAG_01087, CNAG_01081, CNAG_01014, CNAG_00941, CNAG_00926, CNAG_00914, CNAG_00897, CNAG_00879, CNAG_00860, CNAG_02526, CNAG_02524, CNAG_02523, CNAG_02510, CNAG_02458, CNAG_02415,
CNAG_02414, CNAG_02404, CNAG_02357, CNAG_02318, CNAG_07638, CNAG_02261, CNAG_02225, CNAG_02217, CNAG_02211, CNAG_02194, CNAG_02189, CNAG_02169, CNAG_02156, CNAG_02137, CNAG_02125, CNAG_02124, CNAG_02114, CNAG_02070, CNAG_02063, CNAG_07649, CNAG_02030, CNAG_02029, CNAG_06559, CNAG_07659, CNAG_06577,
CNAG_06578, CNAG_06614, CNAG_06658, CNAG_05707, CNAG_05731, CNAG_05734, CNAG_05799, CNAG_05803, CNAG_05818, CNAG_05864, CNAG_05889, CNAG_05915, CNAG_05916, CNAG_05921, CNAG_05970, CNAG_07705, CNAG_07706, CNAG_03108, CNAG_03135, CNAG_03146, CNAG_03152, CNAG_03153, CNAG_03154, CNAG_03161, CNAG_03176,
CNAG_03194, CNAG_03222, CNAG_03223, CNAG_03224, CNAG_03227, CNAG_03228, CNAG_03229, CNAG_03233, CNAG_03242, CNAG_03314, CNAG_03315, CNAG_03316, CNAG_03336, CNAG_07723, CNAG_03370, CNAG_07725, CNAG_03412, CNAG_03413, CNAG_03425, CNAG_03461, CNAG_03463, CNAG_03464, CNAG_03465, CNAG_03475, CNAG_03492,
CNAG_03546, CNAG_06943, CNAG_07755, CNAG_04171, CNAG_04199, CNAG_04200, CNAG_04256, CNAG_04280, CNAG_04283, CNAG_04305, CNAG_04320, CNAG_04350, CNAG_04354, CNAG_04380, CNAG_07770, CNAG_04436, CNAG_04440, CNAG_04459, CNAG_04478, CNAG_04479, CNAG_04505, CNAG_04514, CNAG_04524, CNAG_04916, CNAG_04903,
CNAG_04891, CNAG_04887, CNAG_04880, CNAG_04874, CNAG_04869, CNAG_04853, CNAG_04839, CNAG_04804, CNAG_04760, CNAG_04759, CNAG_04752, CNAG_04737, CNAG_04736, CNAG_04703, CNAG_04681, CNAG_04680, CNAG_04642, CNAG_04634, CNAG_04623, CNAG_04607, CNAG_04606, CNAG_07868, CNAG_08002, CNAG_01466, CNAG_07588,
CNAG_01506, CNAG_01525, CNAG_01526, CNAG_01539, CNAG_01551, CNAG_01552, CNAG_01668, CNAG_01702, CNAG_01704, CNAG_01713, CNAG_01779, CNAG_01796, CNAG_01797, CNAG_01808, CNAG_01809, CNAG_01821, CNAG_01845, CNAG_01854, CNAG_01855, CNAG_01930, CNAG_01938, CNAG_01942, CNAG_01982, CNAG_02008, CNAG_06010,
CNAG_06016, CNAG_06018, CNAG_06059, CNAG_06060, CNAG_06081, CNAG_06122, CNAG_06136, CNAG_06149, CNAG_06167, CNAG_06193, CNAG_06291, CNAG_06299, CNAG_06301, CNAG_06311, CNAG_06327, CNAG_06336, CNAG_06339, CNAG_06340, CNAG_06347, CNAG_06424, CNAG_07939, CNAG_06443, CNAG_06455, CNAG_06460, CNAG_06473,
CNAG_07943, CNAG_06499, CNAG_06500, CNAG_06501, CNAG_06507, CNAG_06508, CNAG_05352, CNAG_07873, CNAG_05386, CNAG_05411, CNAG_05412, CNAG_05423, CNAG_05448, CNAG_05458, CNAG_05520, CNAG_05521, CNAG_05543, CNAG_05592, CNAG_05595, CNAG_05615, CNAG_05632, CNAG_05641, CNAG_05652, CNAG_05654, CNAG_05660,
CNAG_07892

RNA-seq analysis - WT vs TF Deletion (indirect evidence; PMID 41597641). Strain H99. Condition: Cells grown at 24°C. YPD liquid medium; cells harvested in the exponential phase. Genes positively regulated (37):
CNAG_00156, CNAG_00301, CNAG_00337, CNAG_00546, CNAG_06749, CNAG_07498, CNAG_06973, CNAG_03007, CNAG_07538, CNAG_02585, CNAG_05158, CNAG_05244, CNAG_05264, CNAG_06863, CNAG_01272, CNAG_01232, CNAG_01131, CNAG_01004, CNAG_00915, CNAG_02526, CNAG_02415, CNAG_06578, CNAG_05818, CNAG_03154, CNAG_03194,
CNAG_03222, CNAG_03223, CNAG_03224, CNAG_03229, CNAG_07788, CNAG_04756, CNAG_01934, CNAG_06336, CNAG_06347, CNAG_06499, CNAG_06507, CNAG_05654
